Melatonin and urological cancers: a new therapeutic approach
Melatonin and urological cancers: a new therapeutic approach. Mohammad Hossein Mehrzadi, et al. Cancer Cell Int. 2020;20:444. PMC7488244, Fig. 1

Melatonin (a) promotes apoptosis in prostate cancer cells through activating TNF-α/TRAIL, JNK and P38 signaling pathways, and inhibiting SIRT1 pathway, (b) inhibits angiogenesis by inhibition of HIF-1/2α and VEGF expression and (C1) exerts anti-androgenic effects by inhibiting nuclear translocation of androgen receptor and (C2) MT1 receptor-dependent disruption of positive interaction between androgen receptor splice variant-7 (AR-V7) expression and NF-κB/IL-6 signaling

Possible Homo sapiens genes, matched automatically to the figure's text: FADD, SIRT1, AR
